Organism: Homo sapiens
Category: Metabolite Pathway / Metabolic

## Description
Phosphatidylcholines (PC) are a class of phospholipids that incorporate a phosphocholine headgroup into a diacylglycerol backbone. They are the most abundant phospholipid in eukaryotic cell membranes and has both structural and signalling roles. In eukaryotes, there exist two phosphatidylcholine biosynthesis pathways: the Kennedy pathway and the methylation pathway. The Kennedy pathway begins with the direct phosphorylation of free choline into phosphocholine followed by conversion into CDP-choline and subsequently phosphatidylcholine. It is the major synthesis route in animals. The methylation pathway involves the 3 successive methylations of phosphatidylethanolamine to form phosphatidylcholine. The first reaction of the Kennedy pathway involves the cytosol-localized enzyme choline/ethanolamine kinase catalyzing the conversion of choline into phosphocholine. Second, choline-phosphate cytidylyltransferase, localized to the endoplasmic reticulum membrane, catalyzes the conversion of phosphocholine to CDP-choline. Last, choline/ethanolaminephosphotransferase catalyzes phosphatidylcholine biosynthesis from CDP-choline. It requires either magnesium or manganese ions as cofactors. A parallel Kennedy pathway forms phosphatidylethanolamine from ethanolamine - the only difference being a different enzyme, ethanolamine-phosphate cytidylyltransferase, catalyzing the second step. Phosphatidylethanolamine is also synthesized from phosphatidylserine in the mitochondrial membrane by phosphatidylserine decarboxylase. Phosphatidylethanolamine funnels into the methylation pathway in which phosphatidylethanolamine N-methyltransferase (PEMT) then catalyzes three sequential N-methylation steps to convert phosphatidylethanolamine to phosphatidylcholine. PEMT uses S-adenosyl-L-methionine as a methyl donor.

## Reactions
1. PS(9D3/11D3) => PE(9D3/11D3) + Carbon dioxide; catalysed by Phosphatidylserine decarboxylase proenzyme (PISD)
2. PE(9D3/11D3) + S-Adenosylmethionine => S-Adenosylhomocysteine + PE-NMe(9D3/11D3); catalysed by Phosphatidylethanolamine N-methyltransferase (PEMT)
3. PE-NMe(9D3/11D3) + S-Adenosylmethionine => S-Adenosylhomocysteine + PE-NMe2(9D3/11D3); catalysed by Phosphatidylethanolamine N-methyltransferase (PEMT); EC 2.1.1.71
4. PE-NMe2(9D3/11D3) + S-Adenosylmethionine => PC(9D3/11D3) + S-Adenosylhomocysteine; catalysed by Phosphatidylethanolamine N-methyltransferase (PEMT); EC 2.1.1.71
5. Ethanolamine + Adenosine triphosphate => Adenosine diphosphate + Hydrogen Ion + O-Phosphoethanolamine; catalysed by Choline kinase alpha (CHKA); EC 2.7.1.82
6. Cytidine triphosphate + O-Phosphoethanolamine => CDP-Ethanolamine + Pyrophosphate; catalysed by Ethanolamine-phosphate cytidylyltransferase (PCYT2); EC 2.7.7.14
7. DG(9D3/11D3/0:0) + CDP-Ethanolamine => Cytidine monophosphate + PE(9D3/11D3); catalysed by Choline/ethanolaminephosphotransferase 1 (CEPT1)
8. Choline + Adenosine triphosphate => Adenosine diphosphate + Phosphorylcholine; catalysed by Choline kinase alpha (CHKA)
9. Cytidine triphosphate + Phosphorylcholine => CDP-Choline + Pyrophosphate; catalysed by Choline-phosphate cytidylyltransferase A (PCYT1A); EC 2.7.7.15
10. DG(9D3/11D3/0:0) + CDP-Choline => Cytidine monophosphate + PC(9D3/11D3) + Hydrogen Ion; catalysed by Choline/ethanolaminephosphotransferase 1 (CEPT1)

## Proteins
Phosphatidylethanolamine N-methyltransferase (PEMT, Q9UBM1); Phosphatidylserine decarboxylase proenzyme (PISD, Q9UG56); Ethanolamine-phosphate cytidylyltransferase (PCYT2, Q99447); Choline/ethanolaminephosphotransferase 1 (CEPT1, Q9Y6K0); Choline kinase alpha (CHKA, P35790); Choline-phosphate cytidylyltransferase A (PCYT1A, P49585)

## Metabolites
Adenosine diphosphate; Adenosine triphosphate; CDP-Choline; CDP-Ethanolamine; Carbon dioxide; Choline; Cytidine monophosphate; Cytidine triphosphate; DG(9D3/11D3/0:0); Ethanolamine; Hydrogen Ion; O-Phosphoethanolamine; PC(9D3/11D3); PE(9D3/11D3); PE-NMe(9D3/11D3); PE-NMe2(9D3/11D3); PS(9D3/11D3); Phosphorylcholine; Pyrophosphate; S-Adenosylhomocysteine; S-Adenosylmethionine

## References
PMID 19915674, PMID 22791820, PMID 10893425, PMID 24387990, PMID 24387991, PMID 7918629, PMID 9083101, PMID 14702039

Pathway: Phosphatidylcholine Biosynthesis PC(9D3/11D3) (SMP0030268, PW031150)